Protein: STAT3 (signal transducer and activator of transcription 3)
Species: Homo sapiens
Database: PhosphoSitePlus regulatory sites
Protein type: DNA-binding; Motility/polarity/chemotaxis; Nuclear receptor co-regulator; Transcription factor
UniProt: P40763

Modified sites with a known effect (18):
- Y45 phosphorylation: IESQDWAyAASKESH | domain STAT_int | function: protein conformation | process: transcription, induced | note: regulates dimerization | PMID 29531159
- K49 dimethylation: DWAYAASkESHATLV | domain STAT_int | process: transcription, induced | PMID 25767098
- K49 acetylation: DWAYAASkESHATLV | domain STAT_int | function: activity, induced; molecular association, regulation; intracellular localization | process: transcription, induced | protein binding: p300 (induced) | note: affects nuclear-cytoplasmic redistribution of the protein; induces enhanceosome formation | PMID 16285960; 18782771
- K87 acetylation: QHNLRRIkQFLQSRY | domain STAT_int | function: activity, induced; molecular association, regulation; intracellular localization | process: transcription, induced | protein binding: p300 (induced) | note: affects nuclear-cytoplasmic redistribution of the protein; induces enhanceosome formation | PMID 16285960; 18782771
- C108 palmitoylation: IARIVARcLWEESRL | function: molecular association, regulation; intracellular localization | process: cell differentiation, altered; transcription, induced | protein binding: JAK2 (induced) | PMID 33029007
- K163 methylation: QDLEQKMkVVENLQD | function: activity, induced | process: signaling pathway regulation | note: partially inhibits angiogenic function of STAT3 in vitro and in vivo | PMID 33742125
- K180 ubiquitylation: DFNYKTLkSQGDMQD | domain STAT_alpha | function: phosphorylation | note: Hectd3-mediated polyubiquitination of Stat3 induces activating phosphorylation at Y705 and generation of ROR?t+IL17hi Th17 cells. | PMID 30741923
- K451 sumoylation: EVYHQGLkIDLETHS | domain STAT_bind | function: molecular association, regulation; phosphorylation | process: carcinogenesis, inhibited; transcription, inhibited | protein binding: PTPN2 (induced) | note: SENP deconjugates SUMO and inhibits STAT3 association with phosphatase PTPN2, enhancing phosphorylation at Y705 | PMID 27181202
- K601 ubiquitylation: ERAILSTkPPGTFLL | domain SH2 | function: protein degradation | note: STAT3DPROTAC STAT3 K601A/K626A mutant complete resistance to STAT3D DPROTAC induced degradation | PMID 37577590
- T622 phosphorylation: KEGGVTFtWVEKDIS | domain SH2 | function: molecular association, regulation; activity, inhibited | process: carcinogenesis, inhibited; cell growth, inhibited; transcription, inhibited | protein binding: STAT3 (induced) | PMID 35722967
- K626 ubiquitylation: VTFTWVEkDISGKTQ | domain SH2 | function: protein degradation | note: STAT3DPROTAC STAT3 K601A/K626A mutant complete resistance to STAT3D DPROTAC induced degradation | PMID 37577590
- Y640 phosphorylation: QIQSVEPyTKQQLNN | domain SH2 | function: molecular association, regulation; protein conformation; phosphorylation | process: carcinogenesis, inhibited; cell growth, inhibited; apoptosis, induced; transcription, induced; transcription, altered; transcription, inhibited | other binding: DNA (disrupted) | note: inhibits phosphorylation at Y705; STAT3 hyper activity decrease cell death; inhibits phosphorylation of other sites; inhibits phosphorylation; Y640E mutant showed strongly impaired LIF-dependent reporter transcription, comparable to the Y705F mutant | PMID 29162862; 30910759; 32231398; 34818414; 36630607
- K685 acetylation: PKEEAFGkYCRPESQ | function: activity, induced; protein stabilization; molecular association, regulation; methylation; intracellular localization; phosphorylation | process: cell differentiation, inhibited; cell cycle regulation; carcinogenesis, induced; cell motility, induced; transcription, induced; signaling pathway regulation; cell differentiation, induced; cell growth, induced; apoptosis, inhibited; transcription, inhibited | protein binding: DMAP1 (induced); STAT3 (induced); CD44 (induced); DNMT1 (induced); ER-alpha (induced) | other binding: DNA (induced) | note: downregulation of CAV1 activates AKT pathway inducing cellular transformation; interaction between acetylated STAT3 and the CAV1 promoter; ER-alpha mediates both phosphorylation and acetylation of STAT3 at 1 h upon IL-6 treatment, ER-alpha recruits p300 and mediates IL-6-induced STAT3 acetylation, ER-alpha-STAT3 complex binding to the MMP2 and MMP9 promoter, leading to transcription and breast cancer cell migration; translocation of acetylated STAT3 into mitochondria after glutamate stimulation; enhanced methylation of GATA6, HDAC1/2 inhibition on and VCAM-1 expression | PMID 15649887; 17917251; 19506034; 21098725; 21701559; 22116549; 26675255; 27086926; 27582487; 28445726; 29137356; 30263097; 31170499; 31409371; 32393833; 33446662; 33859766
- R688 methylation: EAFGKYCrPESQEHP | process: carcinogenesis, induced; cell motility, induced; transcription, induced | note: osteosarcoma cell migration, invasion and metastasis | PMID 36151091
- Y705 phosphorylation: DPGSAAPyLKTKFIC | function: protein degradation; molecular association, regulation; enzymatic activity, induced; phosphorylation; activity, induced; intracellular localization; methylation; palmitoylation | process: cell cycle regulation; carcinogenesis, induced; apoptosis, induced; cell motility, induced; signaling pathway regulation; cell differentiation, altered; cell growth, induced; cell motility, altered; transcription, inhibited; cell growth, altered; carcinogenesis, altered; carcinogenesis, inhibited; cell growth, inhibited; transcription, induced; transcription, altered; endocytosis, induced; chromatin organization, altered; cell differentiation, induced; apoptosis, inhibited; cytoskeletal reorganization; cell adhesion, altered; autophagy, inhibited | protein binding: NPM1 (induced); PLCG1 (induced); PIAS3 (induced); PD-L1 (induced); HP1 alpha (disrupted); DDX5 (induced); PKCD (induced); STAT3 (induced); STAT1 (induced); LYPLA2 (induced); ER-alpha (induced) | other binding: DNA (induced) | PMID 10845908; 11350938; 11470914; 11536047; 12384432; 12637586; 12684046; 14551213; 14688368; 15007380; 15077188; 15151905; 15155836; 15465816; 15950906; 16651438; 16951338; 17202361; 17276988; 17360477; 17543278; 17726024; 18198175; 18430728; 18498667; 18519681; 18550668; 18939995; 19147545; 19765296; 20388777; 20595392; 21057531; 21398617; 21478911; 21586612; 21840932; 22306293; 24793791; 25417160; 25961936; 26028030; 26787900; 27748760; 27941883; 30054295; 30741923; 31170499; 31409371; 31900385; 31936675; 31956373; 31976162; 32015548; 32029900; 32087696; 32094172; 32164483; 32722178; 32724162; 32817494; 32863764; 32929154; 32929201; 32973302; 33029007; 33262462; 33318039; 33512408; 33513694; 33687738; 33689932; 33706413; 33774038; 33774344; 33820781; 33824475; 33846242; 33909625; 33947048; 33963314; 33986510; 34015398; 34021045; 34031055; 34066153; 34067421; 34118143; 34244887; 34247191; 34380633; 34411141; 34433042; 34469737; 34480897; 34502195; 34525179; 34531850; 34675408; 34703823; 34744770; 34764490; 34874746; 34900727; 35031324; 35091679; 35184394; 35245627; 35296317; 35367211; 35476936; 35670018; 35712699; 35820864; 35932642; 35995859; 36017196; 36053753; 36066408; 36068200; 36103247; 36362294; 36374556; 36443287; 36509141; 36512575; 36516775; 36630607; 36672229; 36806887; 36807142; 36922677; 37020037; 37097001; 37126127; 37141098; 37190183; 37511611; 37760971; 37893115; 37928418; 37945711; 38023173; 38315147; 38347540; 38355797; 38378560; 38455137; 8626374
- T714 phosphorylation: KTKFICVtPTTCSNT | process: transcription, induced | note: dual T714/S727 phosphorylation | PMID 24615012
- S727 phosphorylation: NTIDLPMsPRTLDSL | function: activity, induced; molecular association, regulation; intracellular localization; activity, inhibited; phosphorylation | process: cell cycle regulation; apoptosis, altered; carcinogenesis, induced; cell motility, induced; signaling pathway regulation; cell differentiation, altered; cell growth, induced; cell motility, altered; transcription, inhibited; cell growth, altered; carcinogenesis, altered; carcinogenesis, inhibited; transcription, induced; transcription, altered; DNA repair, induced; autophagy, induced; cell differentiation, induced; apoptosis, inhibited; autophagy, inhibited | protein binding: gp130 (disrupted); p300 (induced) | other binding: DNA (induced) | PMID 10521505; 10660304; 10727406; 10845908; 11322950; 11335711; 11350938; 11429693; 11536047; 11872739; 12087100; 12208955; 12562765; 12637318; 12684046; 14551213; 15155836; 15465816; 16951338; 17145757; 17209045; 17993646; 18550668; 18829527; 19265112; 20228845; 20516069; 20595392; 20871632; 21159613; 21398617; 21878628; 23740979; 24615012; 26028030; 28351946; 32015548; 32264893; 32973302; 33262462; 33357429; 33662027; 33689932; 33772065; 34207842; 34380633; 34852826; 34885140; 35031324; 35188323; 35538489; 35595309; 35670018; 35928250; 36017196; 36103247; 36437465; 36443287; 36672229; 37582160; 37945711; 38378783; 7543024
- R729 methylation: IDLPMSPrTLDSLMQ | function: intracellular localization; phosphorylation | process: carcinogenesis, induced; cell motility, induced | protein binding: JAK2 (induced) | note: induces phopshorylation at Y705 | PMID 37813837
